Organism: Homo sapiens
Type: enzyme
Location: Cytoplasmic
General function: Involved in metallocarboxypeptidase activity
Domains: Peptidase_M14 (PF00246), Propep_M14 (PF02244)

## Associated metabolites
Zinc

## Gene Ontology
Function: cation binding; carboxypeptidase activity; metallocarboxypeptidase activity; exopeptidase activity; peptidase activity, acting on l-amino acid peptides; peptidase activity; zinc ion binding; transition metal ion binding; hydrolase activity; catalytic activity; binding; metal ion binding; ion binding
Process: macromolecule metabolic process; metabolic process; protein metabolic process; proteolysis

## References
PMID 12690205, PMID 11181995

Protein: Carboxypeptidase A5 (gene CPA5, UniProt A4D1M2, HMDBP10014, locus 7q32); also called SubName: Carboxypeptidase A5, isoform CRA_a